An enzyme

## Reaction
  ATP + H2O + phosphonate-[phosphonate-binding protein][side 1] = ADP + phosphate + phosphonate[side 2] + [phosphonate-binding protein][side 1]

## Substrates
  ATP; H2O; phosphonate-[phosphonate-binding protein][side 1]

## Products
  ADP; phosphate; phosphonate[side 2]; [phosphonate-binding protein][side 1]

This enzyme is ABC-type phosphonate transporter.
EC 7.3.2.2
Class: Translocases > Catalysing the translocation of inorganic anions and their chelates > Linked to the hydrolysis of a nucleoside triphosphate
Systematic name: ATP phosphohydrolase (ABC-type, phosphonate-importing)
Also called: phosphonate-transporting ATPase (ambiguous)

## Comment
  An ATP-binding cassette (ABC) type transporter, characterized by the presence of two similar ATP-binding domains/proteins and two integral membrane domains/proteins. The enzyme, found in bacteria, interacts with an extracytoplasmic substrate binding protein and mediates the import of phosphonate and organophosphate anions.

## Orthologs
  phosphonate transport system ATP-binding protein (phnC, K02041): E. coli phnC

## History
  EC 7.3.2.2 created 2000 as EC 3.6.3.28, transferred 2018 to EC 7.3.2.2

## References
  Wanner BL and Metcalf WW. Molecular genetic studies of a 10.9-kb operon in Escherichia coli for phosphonate uptake and biodegradation. FEMS Microbiol Lett 79:133-9 (1992) PMID:1335942
  Kuan G et al. Phylogenetic analyses of the ATP-binding constituents of bacterial extracytoplasmic receptor-dependent ABC-type nutrient uptake permeases. Res Microbiol 146:271-8 (1995) PMID:7569321
  Saier MH Jr. Molecular phylogeny as a basis for the classification of transport proteins from bacteria, archaea and eukarya. Adv Microb Physiol 40:81-136 (1998) PMID:9889977
  Griffiths JK and Sansom CE. In: The Transporter Factsbook. San Diego: Academic Press; 1998.
